CDS1 (Phosphatidate cytidylyltransferase 1, Q92903), Homo sapiens
============================================================

Lipid metabolism enzyme curated in SwissLipids (SLP:000000532). Curated reactions: 9.

- CTP + H+ + 1,2-diacyl-sn-glycero-3-phosphate => diphosphate + a CDP-diacylglycerol [RHEA:16230]
- 1-octadecanoyl-2-(5Z,8Z,11Z,14Z-eicosatetraenoyl)-sn-glycero-3-phosphate + H+ + CTP => diphosphate + 1-octadecanoyl-2-(5Z,8Z,11Z,14Z-eicosatetraenoyl)-sn-glycero-3-cytidine-5'-diphosphate [RHEA:45649]
- 1-octadecanoyl-2-(9Z,12Z-octadecadienoyl)-sn-glycero-3-phosphate + CTP + H+ => diphosphate + 1-octadecanoyl-2-(9Z,12Z-octadecadienoyl)-sn-glycero-3-cytidine-5'-diphosphate [RHEA:45661]
- CTP + 1-hexadecanoyl-2-(5Z,8Z,11Z,14Z-eicosatetraenoyl)-sn-glycero-3-phosphate + H+ => diphosphate + 1-hexadecanoyl-2-(5Z,8Z,11Z,14Z-eicosatetraenoyl)-sn-glycero-3-cytidine-5'-diphosphate [RHEA:45653]
- CTP + H+ + 1,2-di-(5Z,8Z,11Z,14Z-eicosatetraenoyl)-sn-glycero-3-phosphate => diphosphate + 1,2-di-(5Z,8Z,11Z,14Z-eicosatetraenoyl)-sn-glycero-3-cytidine-5'-diphosphate [RHEA:45657]
- H+ + 1-octadecanoyl-2-(9Z-octadecenoyl)-sn-glycero-3-phosphate + CTP => diphosphate + 1-octadecanoyl-2-(9Z-octadecenoyl)-sn-glycero-3-cytidine-5'-diphosphate [RHEA:45665]
- CTP + H+ + 1-octadecanoyl-2-(4Z,7Z,10Z,13Z,16Z,19Z-docosahexaenoyl)-sn-glycero-3-phosphate => diphosphate + 1-octadecanoyl-2-(4Z,7Z,10Z,13Z,16Z,19Z-docosahexaenoyl)-sn-glycero-3-cytidine-5'-diphosphate [RHEA:45669]
- 1,2-di-(9Z,12Z-octadecadienoyl)-sn-glycero-3-phosphate + H+ + CTP => diphosphate + 1,2-di-(9Z,12Z-octadecadienoyl)-sn-glycero-3-cytidine-5'-diphosphate [RHEA:45673]
- 1,2-di-(9Z-octadecenoyl)-sn-glycero-3-phosphate + CTP + H+ => 1, 2-di-(9Z-octadecenoyl)-sn-glycero-3-cytidine-5'-diphosphate + diphosphate [RHEA:45677]